Peptide Oxidation leads to Increase, Cytotoxicity
Key event relationship 765, AOP-Wiki
Upstream event: Peptide Oxidation
Downstream event: Increase, Cytotoxicity

Part of:
- Inhibition of pyruvate dehydrogenase kinase leading to hepatocellular adenomas and carcinomas (in mouse and rat) (AOP 108)